Schematic diagram of NELL-1 signaling pathways in osteoblast cells
The Role of NELL-1, a Growth Factor Associated with Craniosynostosis, in Promoting Bone Regeneration. X. Zhang, et al. J Dent Res. 2010 Sep;89(9):865-878. PMC2959101, Figure 4

The schematic diagram of NELL-1 signaling pathways in osteoblast cells. As a secreted molecule, NELL-1 may initiate cellular signaling through binding to its putative specific receptor tyrosine kinase (RTK?) and/or co-factor (integrin β?) on the cell surface. The Ras-ERK/JNK pathways play a critical role in Nell-1-mediated Opn induction in osteoblast cells. In contrast, the primary mechanism of BMP-2 signaling is through the Smad1/5/8 pathway. There are some overlaps (not shown) in the activation of MAPK pathways by NELL-1 and BMP-2 in which NELL-1 preferentially activates ERK and JNK, while BMP-2 predominantly activates P38. However, the physical interaction between NELL-1 and BMP-2 remains unknown.

Text mining of the figure suggests these Homo sapiens genes: BMP2, NELL1, SMAD1, SMAD4, SMAD6, RUNX2
